Calvin cycle in Sinapis alba (White mustard) (Brassica hirta)

Class: Carbohydrate biosynthesis

Member: Glyceraldehyde-3-phosphate dehydrogenase A, chloroplastic, gene GAPA, UniProt P09672, EC 1.2.1.13
  D-glyceraldehyde 3-phosphate + phosphate + NADP(+) = (2R)-3-phospho-glyceroyl phosphate + NADPH + H(+) [RHEA:10296]
  Location: Plastid, chloroplast
